ZDB-PUB-181107-14 asah1b
Organism: Danio rerio
Type: Gene Ontology causal activity model

Activities:
1. N-acylsphingosine amidohydrolase activity, enabled by asah1b [direct assay: PMID 30399382]
   input: N-[12-[(7-Nitro-2-1,3-benzoxadiazol-4-yl)amino]dodecanoyl]-ceramide [PMID 30399382]
2. protein binding, enabled by asah1b [physical interaction: PMID 30399382]
3. peptidase activity, enabled by asah1b [direct assay: PMID 30399382]

Gene products: asah1b